Phenylalanine, tyrosine and tryptophan biosynthesis in Staphylococcus aureus
Subsystem of Staphylococcus aureus N315 (BioModels MODEL2007150001), a genome-scale metabolic model of Staphylococcus aureus. It holds 26 reactions and 19 genes.
The model assigns no subsystems; reactions are grouped by the KEGG pathway of their KEGG reaction, so a group may be only a fragment of its pathway.

1. Quinate:NAD+ 5-oxidoreductase (R01872), EC 1.1.1.24, 1.1.1.282
   Quinate + NAD+ <=> 3-Dehydroquinate + NADH + H+  (cytosol)

2. 3-Dehydroquinate hydro-lyase (R03084), EC 4.2.1.10
   3-Dehydroquinate <=> 3-Dehydroshikimate + H2O  (cytosol)
   Genes: SA0756

3. Shikimate:NADP+ 5-oxidoreductase (R02413), EC 1.1.1.25, 1.1.1.282
   Shikimate + NADP+ <=> 3-Dehydroshikimate + NADPH + H+  (cytosol)
   Genes: SA1424

4. 2-Dehydro-3-deoxy-D-arabino-heptonate 7-phosphate phosphate-lyase (R03083), EC 4.2.3.4
   2-Dehydro-3-deoxy-D-arabino-heptonate 7-phosphate <=> 3-Dehydroquinate + Orthophosphate  (cytosol)
   Genes: SA1298

5. N-(5-Phospho-D-ribosyl)anthranilate:pyrophosphate (R01073), EC 2.4.2.18
   N-(5-Phospho-D-ribosyl)anthranilate + Diphosphate <=> Anthranilate + 5-Phospho-alpha-D-ribose 1-diphosphate  (cytosol)
   Genes: SA1201

6. Chorismate pyruvate-lyase (amino-accepting) (R00985), EC 4.1.3.27
   Chorismate + Ammonia <=> Anthranilate + Pyruvate + H2O  (cytosol)
   Genes: SA1199 or SA1200

7. Chorismate pyruvate-lyase (amino-accepting) (R00986), EC 4.1.3.27
   Chorismate + L-Glutamine <=> Anthranilate + Pyruvate + L-Glutamate  (cytosol)
   Genes: SA1199 or SA1200

8. L-Phenylalanine:2-oxoglutarate aminotransferase (R00694), EC 2.6.1.1, 2.6.1.5, 2.6.1.9, 2.6.1.57
   L-Phenylalanine + 2-Oxoglutarate <=> Phenylpyruvate + L-Glutamate  (cytosol)
   Genes: SA0679 or SA2469

9. L-Tyrosine:2-oxoglutarate aminotransferase (R00734), EC 2.6.1.1, 2.6.1.5, 2.6.1.9, 2.6.1.57
   L-Tyrosine + 2-Oxoglutarate <=> 3-(4-Hydroxyphenyl)pyruvate + L-Glutamate  (cytosol)
   Genes: SA0679 or SA2469

10. Prephenate:NAD+ oxidoreductase(decarboxylating) (R01728), EC 1.3.1.12
   Prephenate + NAD+ <=> 3-(4-Hydroxyphenyl)pyruvate + CO2 + NADH + H+  (cytosol)
   Genes: SA1197

11. Prephenate:NADP+ oxidoreductase(decarboxylating) (R01730), EC 1.3.1.13
   Prephenate + NADP+ <=> 3-(4-Hydroxyphenyl)pyruvate + CO2 + NADPH + H+  (cytosol)

12. Prephenate hydro-lyase (decarboxylating) (R01373), EC 4.2.1.51, 4.2.1.91
   Prephenate <=> Phenylpyruvate + H2O + CO2  (cytosol)
   Genes: SA1731

13. Phosphoenolpyruvate:D-erythrose-4-phosphate (R01826), EC 2.5.1.54
   Phosphoenolpyruvate + D-Erythrose 4-phosphate + H2O <=> 2-Dehydro-3-deoxy-D-arabino-heptonate 7-phosphate + Orthophosphate  (cytosol)
   Genes: SA1558

14. L-Aspartate:2-oxoglutarate aminotransferase (R01731), EC 2.6.1.57, 2.6.1.78
   Oxaloacetate + L-Arogenate <=> L-Aspartate + Prephenate  (cytosol)

15. Chorismate pyruvatemutase (R01715), EC 5.4.99.5
   Chorismate <=> Prephenate  (cytosol)
   Genes: SA1469 or SA1558

16. ATP:shikimate 3-phosphotransferase (R02412), EC 2.7.1.71
   ATP + Shikimate <=> ADP + Shikimate 3-phosphate  (cytosol)
   Genes: SA1368

17. Phosphoenolpyruvate:3-phosphoshikimate (R03460), EC 2.5.1.19
   Phosphoenolpyruvate + Shikimate 3-phosphate <=> Orthophosphate + 5-O-(1-Carboxyvinyl)-3-phosphoshikimate  (cytosol)
   Genes: SA1297

18. 5-O-(1-Carboxyvinyl)-3-phosphoshikimate phosphate-lyase (R01714), EC 4.2.3.5
   5-O-(1-Carboxyvinyl)-3-phosphoshikimate <=> Chorismate + Orthophosphate  (cytosol)
   Genes: SA1299

19. L-Arogenate hydro-lyase (decarboxylating) (R00691), EC 4.2.1.51, 4.2.1.91
   L-Arogenate <=> L-Phenylalanine + H2O + CO2  (cytosol)
   Genes: SA1731

20. N-(5-Phospho-beta-D-ribosyl)anthranilate ketol-isomerase (R03509), EC 5.3.1.24
   N-(5-Phospho-D-ribosyl)anthranilate <=> 1-(2-Carboxyphenylamino)-1-deoxy-D-ribulose 5-phosphate  (cytosol)
   Genes: SA1203

21. 1-(2-Carboxyphenylamino)-1-deoxy-D-ribulose-5-phosphate (R03508), EC 4.1.1.48
   1-(2-Carboxyphenylamino)-1-deoxy-D-ribulose 5-phosphate <=> Indoleglycerol phosphate + CO2 + H2O  (cytosol)
   Genes: SA1202

22. (1S,2R)-1-C-(indol-3-yl)glycerol 3-phosphate (R02340), EC 4.1.2.8, 4.2.1.20
   Indoleglycerol phosphate <=> Indole + D-Glyceraldehyde 3-phosphate  (cytosol)
   Genes: SA1204 or SA1205

23. L-Serine hydro-lyase (adding indoleglycerol-phosphate) (R02722), EC 4.2.1.20
   L-Serine + Indoleglycerol phosphate <=> L-Tryptophan + D-Glyceraldehyde 3-phosphate + H2O  (cytosol)
   Genes: SA1204 or SA1205

24. L-Serine hydro-lyase (adding indoleglycerol-phosphate) (R00674), EC 4.2.1.20, 4.2.1.122
   L-Serine + Indole <=> L-Tryptophan + H2O  (cytosol)
   Genes: SA1204 or SA1205

25. L-arogenate:NAD+ oxidoreductase (R00732), EC 1.3.1.43, 1.3.1.79
   L-Arogenate + NAD+ <=> L-Tyrosine + CO2 + NADH  (cytosol)

26. L-arogenate:NAD+ oxidoreductase (R00733), EC 1.3.1.78, 1.3.1.79
   L-Arogenate + NADP+ <=> L-Tyrosine + CO2 + NADPH  (cytosol)